Schematic representation of arginine catabolism in Synechocystis sp
Arginine Catabolism in the Cyanobacterium Synechocystis sp. Strain PCC 6803 Involves the Urea Cycle and Arginase Pathway. María José Quintero, et al. J Bacteriol. 2000 Feb;182(4):1008-1015. PMC94377, F5

Schematic representation of arginine catabolism in Synechocystis sp. strain PCC 6803. [H], reducing power (normally in the form of NADH, reaction 6, or of NADH and FADH2, reaction 7); [N], nitrogen recovered through a transamination reaction (normally with 2-oxoglutarate as the acceptor); ∼P, energy-requiring reaction (energy provided by the hydrolysis of ATP). Enzymes: 1, arginase; 2, ornithine carbamoyltransferase (argF gene product, mutated in strain CSMJ1); 3, argininosuccinate synthetase; 4, argininosuccinate lyase; 5, ornithine transaminase; 6, Δ1pyrroline-5-carboxylate reductase (proC gene product, mutated in strain CSMJ39); 7, proline oxidase (putA gene product, mutated in strain CSMJ15); 8, glutamine synthetase.
